Promotion, Sine oculis homeobox 1 positive progenitor cells in endometrium leads to Increase, Hyperplasia (glandular epithelial cells of endometrium)
Key event relationship 3627, AOP-Wiki
Upstream event: Promotion, Sine oculis homeobox 1 positive progenitor cells in endometrium
Downstream event: Increase, Hyperplasia (glandular epithelial cells of endometrium)

Taxa (evidence): Mus musculus (high)
Life stages: Embryo (high), Adult (high)
Sex: Female (high)

Part of:
- Early-life estrogen receptor agonism leading to endometrial adenosquamous carcinoma via promotion of sine oculis homeobox 1 progenitor cells (AOP 167)

Description:
Due to the pressure applied by six1 expression on cell proliferation and progenitor population expansion, the early developmental establishment of six1+ progenitor cells in the endometrium allows for subseqent altered differentiation, including hyperplasia.
Suen et al., 2016 and Jefferson et al., 2011 both observed distinct cell-type specific six1 transcript expression differences. “In the vaginal and cervical epithelium, SIX1 localized to the stratified squamous epithelium, with highest expression in the basal and suprabasal layers. In the endocervix, nuclear SIX1 immunolabeling was observed in simple columnar glandular epithelial cells only when there was a layer of progenitor-like basal cells directly subjacent to the luminal cells. SIX1 expression was not observed in endometrial luminal epithelium or morphologically normal glands. SIX1 protein localized within abnormal basal cells and all atypical hyperplastic and neoplastic lesions." (Suen et al., 2016).

Evidence collection:
This Key Event Relationship was part of an Environmental Protection Agency effort to develop AOPs that establish scientifically supported causal linkages between alternative endpoints measured using new approach methodologies (NAMs) and guideline apical endpoints measured in Tier 1 and Tier 2 test guidelines (U.S. EPA, 2024) employed by the Endocrine Disruptor Screening Program (EDSP). A series of key events that represent significant, measurable, milestones connecting molecular initiation to apical endpoints indicative of adversity were identified based on scientific review articles and empirical studies. Additionally, scientific evidence supporting the causal relationships between each pair of key events was assembled and evaluated. The present effort focused primarily on empirical studies with laboratory rodents and other mammals.
A set of related publications, Suen et al., 2016, and 2018 were used as originating publications followed by further investigation of the bibliography and google scholar to retrieve full articles.

Biological plausibility:
Dysregulated six1 expression promotes progenitor expansion and plasticity. Importantly, six1 expression is not normally seen in the endometrial epithelium. However, under the influence of neonatal estrogen treatments, established six1+ progenitor cells do occur. Subsequent expansion of undifferentiated or poorly committed cells can predispose to aberrant differentiations pathways, including hyperplastic changes.
Suen et al., 2019 showed evidence that >90% of the Differentially Expressed Genes (DEGs) in cell division, nuclear division, and mitosis, were down regulated in Six1(deleted) vs. Six1+/+ mice. Nine of the top ten down regulated genes from these GO categories encoded either spindle associated proteins (Spag5, Kif18b, Ska3, Mis18bp1, Ska1, Aurbk, Ercc6l) or cell394 cycle regulators (Ccnb1 and Ccna2). This is consistent with the well-established role of SIX1 in regulating cell proliferation and potentially resulting in increased hyperplasia.

Empirical evidence:
Suen et al., 2016 summarized their findings as “Transcript and protein levels of SIX1 increased with age and were associated with endometrial carcinoma incidence. SIX1 expression was localized to an abnormal population of basal epithelial cells within metaplastic endometrial glands and to glandular, basal, and squamous cells within all endometrial hyperplastic lesions and carcinomas.” This data is displayed in part, in the Atypical Hyperplasia row of the table below.
Suen et al., 2018 found in mice, that in hyperplastic and neoplastic glands, there was moderate to strong nuclear expression of SIX1 in basal and luminal cells. This was in contrast to other basal cell markers (P63 and CK14), which were only present in the basal compartment.

Time scale:
Suen et al., 2016 measured uteri from GEN and DES exposed mice at 5 days, and 6, 12, and 18 months after treatment. They found no evidence of basal cell, squamous metaplasia, or other proliferative lesions until the observations at 6 months, which continued prominently at 12 and 18 months as well. Notably, both basal cell and squamous metaplasia were prominent features of atypical hyperplasias and carcinomas in GEN or DES exposed mice.

Taxonomic applicability:
Taxonomic Applicability
The evidence presented here derive from mouse tissues. The taxonomic applicability could plausibly be extended to other mammals expressing the six1 protein and having a uterus.measured.
Lifestage Applicability
The evidence pres eneted here were made during postnatal day 1 through 18 months. The lifestage applicability is relevent to the early developmental stages, where estrogenic influences come into play, and subsequent development to adulthood where the effects are measured.
Sex Applicability
The sex applicability is limited to females as a consequence of the measurement occuring on endometrial tissue.

References:
Suen, A. A., Jefferson, W. N., Williams, C. J., & Wood, C. E. (2018). Differentiation patterns of uterine carcinomas and precursor lesions induced by neonatal estrogen exposure in mice. Toxicologic pathology, 46(5), 574-596.
Suen, A. A., Jefferson, W. N., Wood, C. E., Padilla-Banks, E., Bae-Jump, V. L., & Williams, C. J. (2016). SIX1 oncoprotein as a biomarker in a model of hormonal carcinogenesis and in human endometrial cancer. Molecular Cancer Research, 14(9), 849-858.
Suen, A. A., Jefferson, W. N., Wood, C. E., & Williams, C. J. (2019). SIX1 regulates aberrant endometrial epithelial cell differentiation and cancer latency following developmental estrogenic chemical exposure. Molecular Cancer Research, 17(12), 2369-2382.